ATP5ME (ATP synthase, H+ transporting, mitochondrial Fo complex, subunit E)
Signalling relations curated in SPIKE. Organism: Homo sapiens.

Member of: ATPase CF(0) (complex)